Erg (MGI:MGI:95415)
GO-CAM causal activity model. Organism: Mus musculus.

Annotated activities:
- Erg has chromatin binding; input Snai2 [PMID 22932696]
- Erg has chromatin binding; input Snai1 [PMID 22932696]
- PR:000044847 acts causally upstream of or within not positive regulation of blood vessel remodeling (occurs in embryo) [PMID 22932696]
- PR:000044848 acts causally upstream of or within cell migration (occurs in endocardial cell) [PMID 22932696]
- PR:000044847 acts causally upstream of or within not positive regulation of blood vessel remodeling (occurs in chorioallantoic placenta) [PMID 22932696]
- PR:000044848 acts causally upstream of or within positive regulation of blood vessel remodeling (occurs in chorioallantoic placenta) [PMID 22932696]
- PR:000044848 acts causally upstream of or within positive regulation of blood vessel remodeling (occurs in embryo) [PMID 22932696]
- PR:000044848 acts causally upstream of or within endocardial cushion to mesenchymal transition involved in heart valve formation (occurs in heart) [PMID 22932696]
- PR:000044848 acts causally upstream of or within endocardial cushion development (occurs in heart) [PMID 22932696]
Other statements:
- Erg (located in nucleus) [PMID 28811219]